Reaction: AH2 (MNXM1102421) + 2-oxoglutarate (MNXM1368744) = A (MNXM35) + (S)-2-hydroxyglutarate (MNXM733231)
Not balanced or not checked.
Compounds:
- AH2 (MNXM1102421; seedM:cpd11610)
- 2-oxoglutarate (MNXM1368744; chebi:16810), C5H4O5, charge -2, SMILES O=C([O-])CCC(=O)C(=O)[O-]
- A (MNXM35; chebi:13193), H4*, charge 0, SMILES [H][*]([H])([H])[H]
- (S)-2-hydroxyglutarate (MNXM733231; chebi:16782), C5H6O5, charge -2, SMILES O=C([O-])CC[C@H](O)C(=O)[O-]

The same reaction in each source database:
- ModelSEED: (S)-2-Hydroxyglutarate + A = 2-Oxoglutarate + AH2

Names: (S)-2-hydroxyglutarate:acceptor 2-oxidoreductase; (S)-2-Hydroxyglutarate:(acceptor) 2-oxidoreductase; R00298; L-2-hydroxyglutarate dehydrogenase
EC numbers: 1.1.99.2 (L-2-hydroxyglutarate dehydrogenase)
Source identifiers: ModelSEED rxn05805
MetaNetX MNXR189441
